Relations between molecules in a Homo sapiens pathway from INOH.
These relations were computed from reaction records, so a cited paper may support only one of the underlying steps. Where INOH names a whole class, such as kinases, every member is listed, tested or not.

- Each of (S)-Malic acid, Fumaric acid is consumed under control of FH.
- (S)-Malic acid is used to produce Fumaric acid.
- Fumaric acid is used to produce (S)-Malic acid.
- FH controls production of (S)-Malic acid, Fumaric acid.

Genes (1): FH
Small molecules (2): (S)-Malic acid; Fumaric acid

Pathway: (S)-Malic acid = Fumaric acid + H2O ( Citrate cycle )